MNXR135709: 2-acyl-glycerophospho-glycerol acyltransferase (n-C18:0)

Reaction: diphosphate + AMP + Phosphatidylglycerol dioctadecanoyl = 2-Acyl-sn-glycero-3-phosphoglycerol octadecanoyl + octadecanoate + ATP
Not balanced or not checked.
Compounds:
- diphosphate (MNXM11; chebi:33019), HO7P2, charge -3, SMILES [H]OP(=O)([O-])OP(=O)([O-])[O-]
- AMP (MNXM728294; chebi:456215), C10H12N5O7P, charge -2, SMILES NC1=NC=NC2=C1N=CN2[C@@H]1O[C@H](COP(=O)([O-])[O-])[C@@H](O)[C@H]1O
- Phosphatidylglycerol dioctadecanoyl (MNXM737494; seedM:cpd15540)
- 2-Acyl-sn-glycero-3-phosphoglycerol octadecanoyl (MNXM146501; seedM:cpd15348)
- octadecanoate (MNXM236; chebi:25629), C18H35O2, charge -1, SMILES CCCCCCCCCCCCCCCCCC(=O)[O-]
- ATP (MNXM3; chebi:30616), C10H12N5O13P3, charge -4, SMILES NC1=NC=NC2=C1N=CN2[C@@H]1O[C@H](COP(=O)([O-])OP(=O)([O-])OP(=O)([O-])[O-])[C@@H](O)[C@H]1O
EC numbers: 2.3.1.40 (acyl-[acyl-carrier-protein]--phospholipid O-acyltransferase)

The same reaction in each source database:
- ModelSEED rxn07965 (2-acyl-glycerophospho-glycerol acyltransferase (n-C18:0); 2AGPGAT180): ATP + ocdca + 2-Acyl-sn-glycero-3-phosphoglycerol octadecanoyl = PPi + AMP + H+ + Phosphatidylglycerol dioctadecanoyl
